EGD1 (SGD:S000005958)
Organism: Saccharomyces cerevisiae S288C
Type: Gene Ontology causal activity model

Annotated activities:
- EGD1 acts in macroautophagy [mutant phenotype: PMID 19793921]
- EGD1 acts in cotranslational protein targeting to membrane (has end location endoplasmic reticulum membrane) [genetic interaction: PMID 10518932]
- EGD1 has ribosomal large subunit binding [direct assay: PMID 20410297]
Other statements:
- EGD1 (part of nascent polypeptide-associated complex) [direct assay: PMID 10219998]